GUM1 compound
Homo sapiens, Comparative Toxicogenomics Database, MeSH C000611307

GUM1 compound results in increased activity of protein:
- OPRK1, OPRM1 (PMID 26476280)
